A KEGG ortholog group

[Functional classification]
  KEGG Orthology (KO) > Brite Hierarchies > Viral protein families > Viral proteins
  Enzymes > 4. Lyases > 4.6  Phosphorus-oxygen lyases > 4.6.1  Phosphorus-oxygen lyases (only sub-subclass identified to date) > 4.6.1.25  bacteriophage T4 restriction endoribonuclease RegB
  Viral proteins > dsDNA viruses (phages) > Escherichia phage

The ortholog described above: Straboviridae restriction endoribonuclease
KEGG ortholog K05345
Symbol: regB
EC: 4.6.1.25

[References]
  Odaert B et al. Structural and functional studies of RegB, a new member of a family of sequence-specific ribonucleases involved in mRNA inactivation on the ribosome. J Biol Chem 282:2019-28 (2007) PMID:17046813
